Ortholog: BTB/POZ domain-containing protein KCTD7/14
KEGG ortholog K21917
Symbol: KCTD7_14

## Diseases
- Neuronal ceroid lipofuscinosis (H00149)
- Progressive myoclonic epilepsy (H00810)

## Functional classification
- KEGG Orthology (KO) > Brite Hierarchies > Protein families: genetic information processing > Ubiquitin system
- Ubiquitin system > Ubiquitin ligases (E3) > Multi subunit Ring-finger type E3 > Cul3 complex > Adoptor and target recognizing subunit (BTB)

## Genes in model organisms
- Homo sapiens (human): KCTD7, KCTD14
- Mus musculus (house mouse): Kctd7, Kctd14
- Rattus norvegicus (rat): Kctd14, Kctd7
- Danio rerio (zebrafish): kctd14, kctd7

## References
- Staropoli JF et al. A homozygous mutation in KCTD7 links neuronal ceroid lipofuscinosis to the ubiquitin-proteasome system. Am J Hum Genet 91:202-8 (2012) PMID:22748208
